NPPC (natriuretic peptide C)
Signalling relations curated in SPIKE. Organism: Homo sapiens.

Interacts with: EDN1 (IP) [PMID 16713569]